Regulon: GBF3 regulon (part 1 of 2)
Species: Arabidopsis thaliana
Database: PlantRegMap
Regulator gene: AT2G46270, G-box binding factor 3

Targets (1056):
- AN (AT1G01510), NAD(P)-binding Rossmann-fold superfamily protein: ChIP-seq (seedling)
- SPPL4 (AT1G01650), SIGNAL PEPTIDE PEPTIDASE-LIKE 4: ChIP-seq (seedling)
- AT1G02020, nitroreductase family protein: ChIP-seq (seedling)
- RA-5 (AT1G02130), RAS 5: ChIP-seq (seedling)
- AT1G02260, Divalent ion symporter: ChIP-seq (seedling)
- GPAT2 (AT1G02390), glycerol-3-phosphate acyltransferase 2: ChIP-seq (seedling)
- IMPA-6 (AT1G02690), importin alpha isoform 6: ChIP-seq (seedling)
- AT1G02990, uncharacterized protein: ChIP-seq (seedling)
- ATDUF1 (AT1G03300), agenet domain protein (DOMAIN OF UNKNOWN FUNCTION 724 1): ChIP-seq (seedling)
- DBE1 (AT1G03310), debranching enzyme 1: ChIP-seq (seedling)
- AT1G03370, C2 calcium/lipid-binding and GRAM domain containing protein: ChIP-seq (seedling)
- AT1G03510, Tetratricopeptide repeat (TPR)-like superfamily protein: ChIP-seq (seedling)
- NAF1 (AT1G03530), nuclear assembly factor 1: ChIP-seq (seedling)
- AT1G03540, Pentatricopeptide repeat (PPR-like) superfamily protein: ChIP-seq (seedling)
- AT1G03746, ncRNA: ChIP-seq (seedling)
- SWI2 (AT1G03750), switch 2: ChIP-seq (seedling)
- GBF4 (AT1G03970), G-box binding factor 4: ChIP-seq (seedling)
- PSAT1 (AT1G04010), phospholipid sterol acyl transferase 1: ChIP-seq (seedling)
- AT1G04425, ncRNA: ChIP-seq (seedling)
- CKL13 (AT1G04440), casein kinase like 13: ChIP-seq (seedling)
- AT1G04560, AWPM-19-like family protein: ChIP-seq (seedling)
- AT1G04778, uncharacterized protein: ChIP-seq (seedling)
- AT1G04970, lipid-binding serum glycoprotein family protein: ChIP-seq (seedling)
- AT1G05070, transmembrane protein, putative (DUF1068): ChIP-seq (seedling)
- AT1G05440, C-8 sterol isomerase: ChIP-seq (seedling)
- AT1G05510, naphthalene 1,2-dioxygenase subunit alpha (DUF1264): ChIP-seq (seedling)
- AT1G06020, pfkB-like carbohydrate kinase family protein: ChIP-seq (seedling)
- AT1G06200, Peptidase S24/S26A/S26B/S26C family protein: ChIP-seq (seedling)
- AT1G06360, Fatty acid desaturase family protein: ChIP-seq (seedling)
- PMD2 (AT1G06530), Tropomyosin-like protein: ChIP-seq (seedling)
- bZIP52 (AT1G06850), basic leucine-zipper 52: ChIP-seq (seedling)
- MIR847 (AT1G07051), ncRNA: ChIP-seq (seedling)
- AT1G07128, ncRNA: ChIP-seq (seedling)
- RPL4 (AT1G07320), ribosomal protein L4: ChIP-seq (seedling)
- AT1G07450, NAD(P)-binding Rossmann-fold superfamily protein: ChIP-seq (seedling)
- AT1G07470, Transcription factor IIA, alpha/beta subunit: ChIP-seq (seedling)
- AT1G07500, uncharacterized protein: ChIP-seq (seedling)
- ftsh10 (AT1G07510), FTSH protease 10: ChIP-seq (seedling)
- AT1G07560, Leucine-rich repeat protein kinase family protein: ChIP-seq (seedling)
- AT1G07728, ncRNA: ChIP-seq (seedling)
- SIG2 (AT1G08540), RNApolymerase sigma subunit 2: ChIP-seq (seedling)
- AT1G08910, zinc ion binding protein: ChIP-seq (seedling)
- AT1G09740, Adenine nucleotide alpha hydrolases-like superfamily protein: ChIP-seq (seedling)
- iPGAM1 (AT1G09780), Phosphoglycerate mutase, 2,3-bisphosphoglycerate-independent: ChIP-seq (seedling)
- AT1G10095, Protein prenylyltransferase superfamily protein: ChIP-seq (seedling)
- FRS11 (AT1G10240), FAR1-related sequence 11: ChIP-seq (seedling)
- GRP23 (AT1G10270), glutamine-rich protein 23: ChIP-seq (seedling)
- GSTU18 (AT1G10360), glutathione S-transferase TAU 18: ChIP-seq (seedling)
- ACLA-1 (AT1G10670), ATP-citrate lyase A-1: ChIP-seq (seedling)
- AT1G11050, Protein kinase superfamily protein: ChIP-seq (seedling)
- AT1G11070, hydroxyproline-rich glycoprotein family protein: ChIP-seq (seedling)
- AT1G11630, Tetratricopeptide repeat (TPR)-like superfamily protein: ChIP-seq (seedling)
- RBP45B (AT1G11650), RNA-binding (RRM/RBD/RNP motifs) family protein: ChIP-seq (seedling)
- CYP51G1 (AT1G11680), CYTOCHROME P450 51G1: ChIP-seq (seedling)
- AT1G12000, Phosphofructokinase family protein: ChIP-seq (seedling)
- AT1G12080, Vacuolar calcium-binding protein-like protein: ChIP-seq (seedling)
- NRT1.1 (AT1G12110), nitrate transporter 1.1: ChIP-seq (seedling)
- KEU (AT1G12360), Sec1/munc18-like (SM) proteins superfamily: ChIP-seq (seedling)
- AT1G12450, SNARE associated Golgi protein family: ChIP-seq (seedling)
- AT1G12490, F-box associated ubiquitination effector family protein: ChIP-seq (seedling)
- AT1G12650, rRNA biogenesis RRP36-like protein: ChIP-seq (seedling)
- RPF1 (AT1G12700), RNA processing FACTOR: ChIP-seq (seedling)
- AT1G12830, nucleolin: ChIP-seq (seedling)
- DET3 (AT1G12840), vacuolar ATP synthase subunit C (VATC) / V-ATPase C subunit / vacuolar proton pump C subunit (DET3): ChIP-seq (seedling)
- CYP71B28 (AT1G13090), cytochrome P450, family 71, subfamily B, polypeptide 28: ChIP-seq (seedling)
- CYP71B29 (AT1G13100), cytochrome P450, family 71, subfamily B, polypeptide 29: ChIP-seq (seedling)
- AT1G13370, Histone superfamily protein: ChIP-seq (seedling)
- ST4B (AT1G13420), sulfotransferase 4B: ChIP-seq (seedling)
- ST4C (AT1G13430), sulfotransferase 4C: ChIP-seq (seedling)
- AT1G13470, hypothetical protein (DUF1262): ChIP-seq (seedling)
- QUL1 (AT1G13860), QUASIMODO2 LIKE 1: ChIP-seq (seedling)
- DRL1 (AT1G13870), KTI12-like, chromatin associated protein: ChIP-seq (seedling)
- FUT8 (AT1G14100), fucosyltransferase 8: ChIP-seq (seedling)
- AT1G14270, CAAX amino terminal protease family protein: ChIP-seq (seedling)
- PKS2 (AT1G14280), phytochrome kinase substrate 2: ChIP-seq (seedling)
- UBC1 (AT1G14400), ubiquitin carrier protein 1: ChIP-seq (seedling)
- AT1G14500, Ankyrin repeat family protein: ChIP-seq (seedling)
- AT1G14650, SWAP (Suppressor-of-White-APricot)/surp domain-containing protein / ubiquitin family protein: ChIP-seq (seedling)
- SDS (AT1G14750), Cyclin family protein: ChIP-seq (seedling)
- AT1G15010, mediator of RNA polymerase II transcription subunit: ChIP-seq (seedling)
- ADAP (AT1G16060), ARIA-interacting double AP2 domain protein: ChIP-seq (seedling)
- FUG1 (AT1G17220), Translation initiation factor 2, small GTP-binding protein: ChIP-seq (seedling)
- AT1G17430, alpha/beta-Hydrolases superfamily protein: ChIP-seq (seedling)
- ABCG11 (AT1G17840), white-brown complex-like protein: ChIP-seq (seedling)
- AT1G17850, Rhodanese/Cell cycle control phosphatase superfamily protein: ChIP-seq (seedling)
- AT1G17860, Kunitz family trypsin and protease inhibitor protein: ChIP-seq (seedling)
- GER2 (AT1G17890), NAD(P)-binding Rossmann-fold superfamily protein: ChIP-seq (seedling)
- AT1G18382, ncRNA: ChIP-seq (seedling)
- MAML-4 (AT1G18500), methylthioalkylmalate synthase-like 4: ChIP-seq (seedling)
- AT1G19485, Transducin/WD40 repeat-like superfamily protein: ChIP-seq (seedling)
- ATTRX4 (AT1G19730), Thioredoxin superfamily protein: ChIP-seq (seedling)
- AT1G19740, ATP-dependent protease La (LON) domain protein: ChIP-seq (seedling)
- AT1G19980, cytomatrix protein-like protein: ChIP-seq (seedling)
- AT1G20490, AMP-dependent synthetase and ligase family protein: ChIP-seq (seedling)
- AT1G20670, DNA-binding bromodomain-containing protein: ChIP-seq (seedling)
- AT1G20750, RAD3-like DNA-binding helicase protein: ChIP-seq (seedling)
- MCD1 (AT1G20830), multiple chloroplast division site 1: ChIP-seq (seedling)
- GRF10 (AT1G22300), general regulatory factor 10: ChIP-seq (seedling)
- AT1G22410, Class-II DAHP synthetase family protein: ChIP-seq (seedling)
- AT1G23100, GroES-like family protein: ChIP-seq (seedling)
- AT1G25240, ENTH/VHS/GAT family protein: ChIP-seq (seedling)
- OVA9 (AT1G25350), glutamine-tRNA ligase, putative / glutaminyl-tRNA synthetase, putative / GlnRS: ChIP-seq (seedling)
- AT1G25375, Metallo-hydrolase/oxidoreductase superfamily protein: ChIP-seq (seedling)
- AT1G26370, RNA helicase family protein: ChIP-seq (seedling)
- AT1G26420, FAD-binding Berberine family protein: ChIP-seq (seedling)
- AT1G26515, F-box and associated interaction domains-containing protein: ChIP-seq (seedling)
- AT1G26580, ELM2 domain protein: ChIP-seq (seedling)
- MYB117 (AT1G26780), myb domain protein 117: ChIP-seq (seedling)
- AT1G26940, Cyclophilin-like peptidyl-prolyl cis-trans isomerase family protein: ChIP-seq (seedling)
- AT1G27520, Glycosyl hydrolase family 47 protein: ChIP-seq (seedling)
- STZ (AT1G27730), salt tolerance zinc finger: ChIP-seq (seedling)
- ACA1 (AT1G27770), autoinhibited Ca2+-ATPase 1: ChIP-seq (seedling)
- AT1G28070, ATP-dependent RNA helicase: ChIP-seq (seedling)
- AT1G28120, ubiquitin thioesterase otubain-like protein: ChIP-seq (seedling)
- HSL1 (AT1G28440), HAESA-like 1: ChIP-seq (seedling)
- AT1G28640, GDSL-like Lipase/Acylhydrolase superfamily protein: ChIP-seq (seedling)
- AT1G29025, Calcium-binding EF-hand family protein: ChIP-seq (seedling)
- AT1G29420, SAUR-like auxin-responsive protein family: ChIP-seq (seedling)
- eIF4E3 (AT1G29590), translation initiation factor: ChIP-seq (seedling)
- AT1G29880, glycyl-tRNA synthetase / glycine-tRNA ligase: ChIP-seq (seedling)
- CAB1 (AT1G29930), chlorophyll A/B binding protein 1: ChIP-seq (seedling)
- AT1G30680, toprim domain-containing protein: ChIP-seq (seedling)
- SRX (AT1G31170), sulfiredoxin: ChIP-seq (seedling)
- PUT1 (AT1G31820), Amino acid permease family protein: ChIP-seq (seedling)
- AT1G32760, Glutaredoxin family protein: ChIP-seq (seedling)
- AT1G32920, uncharacterized protein: ChIP-seq (seedling)
- AT1G33250, beta-1,3-n-acetylglucosaminyltransferase radical fringe protein, putative (DUF604): ChIP-seq (seedling)
- NAC017 (AT1G34190), NAC domain containing protein 17: ChIP-seq (seedling)
- AT1G34640, peptidase: ChIP-seq (seedling)
- AT1G36390, Co-chaperone GrpE family protein: ChIP-seq (seedling)
- GA20OX5 (AT1G44090), gibberellin 20-oxidase 5: ChIP-seq (seedling)
- CYCA1;1 (AT1G44110), Cyclin A1;1: ChIP-seq (seedling)
- AT1G44830, Integrase-type DNA-binding superfamily protein: ChIP-seq (seedling)
- TRX5 (AT1G45145), thioredoxin H-type 5: ChIP-seq (seedling)
- AT1G45248, Nucleolar histone methyltransferase-related protein: ChIP-seq (seedling)
- AT1G47380, Protein phosphatase 2C family protein: ChIP-seq (seedling)
- AT1G47395, uncharacterized protein: ChIP-seq (seedling)
- AT1G47400, uncharacterized protein: ChIP-seq (seedling)
- AT1G47480, alpha/beta-Hydrolases superfamily protein: ChIP-seq (seedling)
- 5PTASE11 (AT1G47510), inositol polyphosphate 5-phosphatase 11: ChIP-seq (seedling)
- KU80 (AT1G48050), Ku80 family protein: ChIP-seq (seedling)
- NPSN12 (AT1G48240), Putative plant snare 12: ChIP-seq (seedling)
- GLN1;5 (AT1G48470), glutamine synthetase 1;5: ChIP-seq (seedling)
- AT1G48540, Outer arm dynein light chain 1 protein: ChIP-seq (seedling)
- AT1G49220, RING/U-box superfamily protein: ChIP-seq (seedling)
- AT1G49230, RING/U-box superfamily protein: ChIP-seq (seedling)
- AT1G50830, Aminotransferase-like, plant mobile domain family protein: ChIP-seq (seedling)
- AT1G50910, uncharacterized protein: ChIP-seq (seedling)
- AT1G50920, Nucleolar GTP-binding protein: ChIP-seq (seedling)
- HTA10 (AT1G51060), histone H2A 10: ChIP-seq (seedling)
- AT1G51090, Heavy metal transport/detoxification superfamily protein: ChIP-seq (seedling)
- AT1G52155, uncharacterized protein: ChIP-seq (seedling)
- AT1G52420, UDP-Glycosyltransferase superfamily protein: ChIP-seq (seedling)
- AT1G53080, Legume lectin family protein: ChIP-seq (seedling)
- AT1G53450, epstein-barr nuclear antigen: ChIP-seq (seedling)
- AT1G54520, myelin-associated oligodendrocyte basic protein: ChIP-seq (seedling)
- AT1G54640, F-box family protein-like protein: ChIP-seq (seedling)
- AT1G54860, Glycoprotein membrane precursor GPI-anchored: ChIP-seq (seedling)
- AT1G55240, proteinase inhibitor I4, serpin (DUF716): ChIP-seq (seedling)
- AT1G55390, Cysteine/Histidine-rich C1 domain family protein: ChIP-seq (seedling)
- AT1G55690, Sec14p-like phosphatidylinositol transfer family protein: ChIP-seq (seedling)
- AT1G55800, uncharacterized protein: ChIP-seq (seedling)
- AT1G55820, lysine-specific demethylase, putative (DUF1296): ChIP-seq (seedling)
- AT1G56140, Leucine-rich repeat transmembrane protein kinase: ChIP-seq (seedling)
- AT1G56230, enolase (DUF1399): ChIP-seq (seedling)
- TPR5 (AT1G56440), Tetratricopeptide repeat (TPR)-like superfamily protein: ChIP-seq (seedling)
- PBG1 (AT1G56450), 20S proteasome beta subunit G1: ChIP-seq (seedling)
- SAB (AT1G58250), HYPERSENSITIVE TO PI STARVATION 4: ChIP-seq (seedling)
- E1 ALPHA (AT1G59900), pyruvate dehydrogenase complex E1 alpha subunit: ChIP-seq (seedling)
- AT1G60630, Leucine-rich repeat protein kinase family protein: ChIP-seq (seedling)
- AT1G60970, SNARE-like superfamily protein: ChIP-seq (seedling)
- EDA16 (AT1G61140), SNF2 domain-containing protein / helicase domain-containing protein / zinc finger protein-like protein: ChIP-seq (seedling)
- AT1G61750, Receptor-like protein kinase-related family protein: ChIP-seq (seedling)
- AT1G62030, Cysteine/Histidine-rich C1 domain family protein: ChIP-seq (seedling)
- AT1G62270, F-box and associated interaction domains-containing protein: ChIP-seq (seedling)
- AT1G62730, Terpenoid synthases superfamily protein: ChIP-seq (seedling)
- Hop2 (AT1G62740), stress-inducible protein: ChIP-seq (seedling)
- BSK7 (AT1G63500), kinase with tetratricopeptide repeat domain-containing protein: ChIP-seq (seedling)
- AT1G63610, uncharacterized protein: ChIP-seq (seedling)
- AT1G63855, Putative methyltransferase family protein: ChIP-seq (seedling)
- VHA-E3 (AT1G64200), vacuolar H+-ATPase subunit E isoform 3: ChIP-seq (seedling)
- TOM7-2 (AT1G64220), translocase of outer membrane 7 kDa subunit 2: ChIP-seq (seedling)
- AT1G64625, Serine/threonine-protein kinase WNK (With No Lysine)-like protein: ChIP-seq (seedling)
- CDI (AT1G64980), Nucleotide-diphospho-sugar transferases superfamily protein: ChIP-seq (seedling)
- AT1G65250, Protein kinase superfamily protein: ChIP-seq (seedling)
- AT1G65690, Late embryogenesis abundant (LEA) hydroxyproline-rich glycoprotein family: ChIP-seq (seedling)
- AT1G66250, O-Glycosyl hydrolases family 17 protein: ChIP-seq (seedling)
- WRKY67 (AT1G66550), WRKY DNA-binding protein 67: ChIP-seq (seedling)
- PXMT1 (AT1G66700), S-adenosyl-L-methionine-dependent methyltransferases superfamily protein: ChIP-seq (seedling)
- AT1G66830, Leucine-rich repeat protein kinase family protein: ChIP-seq (seedling)
- LOX6 (AT1G67560), PLAT/LH2 domain-containing lipoxygenase family protein: ChIP-seq (seedling)
- AT1G68350, cotton fiber protein: ChIP-seq (seedling)
- AT1G68980, Tetratricopeptide repeat (TPR)-like superfamily protein: ChIP-seq (seedling)
- AT1G69710, Regulator of chromosome condensation (RCC1) family with FYVE zinc finger domain-containing protein: ChIP-seq (seedling)
- FH8 (AT1G70140), formin 8: ChIP-seq (seedling)
- ENT1 (AT1G70330), equilibrative nucleotide transporter 1: ChIP-seq (seedling)
- TAA1 (AT1G70560), uncharacterized protein: ChIP-seq (seedling)
- AT1G70581, ncRNA: ChIP-seq (seedling)
- AT1G70600, Ribosomal protein L18e/L15 superfamily protein: ChIP-seq (seedling)
- AT1G70780, uncharacterized protein: ChIP-seq (seedling)
- AT1G70782: ChIP-seq (seedling)
- AT1G70990, proline-rich family protein: ChIP-seq (seedling)
- PFI (AT1G71440), tubulin folding cofactor E / Pfifferling (PFI): ChIP-seq (seedling)
- AT1G72250, Di-glucose binding protein with Kinesin motor domain-containing protein: ChIP-seq (seedling)
- P40 (AT1G72370), 40s ribosomal protein SA: ChIP-seq (seedling)
- AT1G72390, nuclear receptor coactivator: ChIP-seq (seedling)
- AT1G72570, Integrase-type DNA-binding superfamily protein: ChIP-seq (seedling)
- AT1G73200, testis-expressed sequence 2-like protein (DUF2404): ChIP-seq (seedling)
- SS2 (AT1G74020), strictosidine synthase 2: ChIP-seq (seedling)
- AT1G74300, alpha/beta-Hydrolases superfamily protein: ChIP-seq (seedling)
- AT1G74390, Polynucleotidyl transferase, ribonuclease H-like superfamily protein: ChIP-seq (seedling)
- AT1G74790, catalytics: ChIP-seq (seedling)
- XRN3 (AT1G75660), 5'-3' exoribonuclease 3: ChIP-seq (seedling)
- SKP1 (AT1G75950), S phase kinase-associated protein 1: ChIP-seq (seedling)
- SEC5A (AT1G76850), exocyst complex component sec5: ChIP-seq (seedling)
- AT1G76940, RNA-binding (RRM/RBD/RNP motifs) family protein: ChIP-seq (seedling)
- AT1G76980, patatin-like phospholipase domain protein: ChIP-seq (seedling)
- CYCA1;2 (AT1G77390), CYCLIN A1;2: ChIP-seq (seedling)
- AT1G78500, Terpenoid cyclases family protein: ChIP-seq (seedling)
- FTSH12 (AT1G79560), FTSH protease 12: ChIP-seq (seedling)
- NHX6 (AT1G79610), Na+/H+ antiporter 6: ChIP-seq (seedling)
- GL2 (AT1G79840), HD-ZIP IV family of homeobox-leucine zipper protein with lipid-binding START domain-containing protein: ChIP-seq (seedling)
- PP2-B11 (AT1G80110), phloem protein 2-B11: ChIP-seq (seedling)
- DGR1 (AT1G80240), choice-of-anchor C domain protein, putative (Protein of unknown function, DUF642): ChIP-seq (seedling)
- PTAC17 (AT1G80480), plastid transcriptionally active 17: ChIP-seq (seedling)
- AT2G01720, Ribophorin I: ChIP-seq (seedling)
- AT2G01920, ENTH/VHS/GAT family protein: ChIP-seq (seedling)
- LCR69 (AT2G02100), low-molecular-weight cysteine-rich 69: ChIP-seq (seedling)
- AT2G02440, uncharacterized protein: ChIP-seq (seedling)
- AT2G02750, Pentatricopeptide repeat (PPR) superfamily protein: ChIP-seq (seedling)
- AT2G03380, Pentatricopeptide repeat (PPR) superfamily protein: ChIP-seq (seedling)
- AT2G03550, alpha/beta-Hydrolases superfamily protein: ChIP-seq (seedling)
- AT2G03667, Asparagine synthase family protein: ChIP-seq (seedling)
- AT2G03690, coenzyme Q biosynthesis Coq4 family protein / ubiquinone biosynthesis Coq4 family protein: ChIP-seq (seedling)
- MRH6 (AT2G03720), Adenine nucleotide alpha hydrolases-like superfamily protein: ChIP-seq (seedling)
- ZIP7 (AT2G04032), zinc transporter 7 precursor: ChIP-seq (seedling)
- DTX1 (AT2G04040), MATE efflux family protein: ChIP-seq (seedling)
- AT2G04080, MATE efflux family protein: ChIP-seq (seedling)
- AT2G04740, ankyrin repeat family protein: ChIP-seq (seedling)
- ZAP1 (AT2G04880), zinc-dependent activator protein-1: ChIP-seq (seedling)
- GRP3S (AT2G05380), glycine-rich protein 3 short isoform: ChIP-seq (seedling)
- AT2G05812, ncRNA: ChIP-seq (seedling)
- PLA2-ALPHA (AT2G06925), Phospholipase A2 family protein: ChIP-seq (seedling)
- AT2G12190, Cytochrome P450 superfamily protein: ChIP-seq (seedling)
- AT2G14510, Leucine-rich repeat protein kinase family protein: ChIP-seq (seedling)
- UGT73B4 (AT2G15490), UDP-glycosyltransferase 73B4: ChIP-seq (seedling)
- SQN (AT2G15790), peptidyl-prolyl cis-trans isomerase / cyclophilin-40 (CYP40) / rotamase: ChIP-seq (seedling)
- AT2G16660, Major facilitator superfamily protein: ChIP-seq (seedling)
- EXL5 (AT2G17230), EXORDIUM like 5: ChIP-seq (seedling)
- ATSERAT3;1 (AT2G17640), Trimeric LpxA-like enzymes superfamily protein: ChIP-seq (seedling)
- AT2G17650, AMP-dependent synthetase and ligase family protein: ChIP-seq (seedling)
- AT2G17975, zinc finger (Ran-binding) family protein: ChIP-seq (seedling)
- AT2G18193, P-loop containing nucleoside triphosphate hydrolases superfamily protein: ChIP-seq (seedling)
- SDH1-2 (AT2G18450), succinate dehydrogenase 1-2: ChIP-seq (seedling)
- AT2G18890, Protein kinase superfamily protein: ChIP-seq (seedling)
- AT2G19650, Cysteine/Histidine-rich C1 domain family protein: ChIP-seq (seedling)
- AT2G19802, uncharacterized protein: ChIP-seq (seedling)
- AT2G19870, tRNA/rRNA methyltransferase (SpoU) family protein: ChIP-seq (seedling)
- NADP-ME1 (AT2G19900), NADP-malic enzyme 1: ChIP-seq (seedling)
- AT2G20142, Toll-Interleukin-Resistance (TIR) domain family protein: ChIP-seq (seedling)
- AT2G20835, uncharacterized protein: ChIP-seq (seedling)
- SULA (AT2G21280), NAD(P)-binding Rossmann-fold superfamily protein: ChIP-seq (seedling)
- AT2G21500, RING/U-box superfamily protein: ChIP-seq (seedling)
- AT2G21510, DNAJ heat shock N-terminal domain-containing protein: ChIP-seq (seedling)
- APL4 (AT2G21590), Glucose-1-phosphate adenylyltransferase family protein: ChIP-seq (seedling)
- UBA1A (AT2G22090), RNA-binding (RRM/RBD/RNP motifs) family protein: ChIP-seq (seedling)
- EME1B (AT2G22140), essential meiotic endonuclease 1B: ChIP-seq (seedling)
- AT2G22530, Alkaline-phosphatase-like family protein: ChIP-seq (seedling)
- AT2G22650, FAD-dependent oxidoreductase family protein: ChIP-seq (seedling)
- AT2G22660, DNA-binding protein, putative (duplicated DUF1399): ChIP-seq (seedling)
- SUVH6 (AT2G22740), SU(VAR)3-9 homolog 6: ChIP-seq (seedling)
- AT2G22955, ncRNA: ChIP-seq (seedling)
- SNRK2.9 (AT2G23030), SNF1-related protein kinase 2.9: ChIP-seq (seedling)
- AT2G23360, filament-like protein (DUF869): ChIP-seq (seedling)
- ACL (AT2G23600), acetone-cyanohydrin lyase: ChIP-seq (seedling)
- TET8 (AT2G23810), tetraspanin8: ChIP-seq (seedling)
- PRPL35 (AT2G24090), Ribosomal protein L35: ChIP-seq (seedling)
- PUP5 (AT2G24220), purine permease 5: ChIP-seq (seedling)
- AT2G24800, Peroxidase superfamily protein: ChIP-seq (seedling)
- AT2G25070, Protein phosphatase 2C family protein: ChIP-seq (seedling)
- GLDP2 (AT2G26080), glycine decarboxylase P-protein 2: ChIP-seq (seedling)
- HSFA2 (AT2G26150), heat shock transcription factor A2: ChIP-seq (seedling)
- AT2G26370, MD-2-related lipid recognition domain-containing protein: ChIP-seq (seedling)
- PID2 (AT2G26700), AGC (cAMP-dependent, cGMP-dependent and protein kinase C) kinase family protein: ChIP-seq (seedling)
- CYP705A9 (AT2G27010), cytochrome P450, family 705, subfamily A, polypeptide 9: ChIP-seq (seedling)
- SKD1 (AT2G27600), AAA-type ATPase family protein: ChIP-seq (seedling)
- FRU (AT2G28160), FER-like regulator of iron uptake: ChIP-seq (seedling)
- AT2G28330, uncharacterized protein: ChIP-seq (seedling)
- AT2G28460, Cysteine/Histidine-rich C1 domain family protein: ChIP-seq (seedling)
- AT2G28625, uncharacterized protein: ChIP-seq (seedling)
- KCS12 (AT2G28630), 3-ketoacyl-CoA synthase 12: ChIP-seq (seedling)
- PUM3 (AT2G29140), pumilio 3: ChIP-seq (seedling)
- GSTU7 (AT2G29420), glutathione S-transferase tau 7: ChIP-seq (seedling)
- AT2G29710, UDP-Glycosyltransferase superfamily protein: ChIP-seq (seedling)
- UBA1 (AT2G30110), ubiquitin-activating enzyme 1: ChIP-seq (seedling)
- WRKY25 (AT2G30250), WRKY DNA-binding protein 25: ChIP-seq (seedling)
- AT2G30460, Nucleotide/sugar transporter family protein: ChIP-seq (seedling)
- C4H (AT2G30490), cinnamate-4-hydroxylase: ChIP-seq (seedling)
- LGT5 (AT2G30575), los glycosyltransferase 5: ChIP-seq (seedling)
- SWAP70 (AT2G30880), Pleckstrin homology (PH) domain-containing protein: ChIP-seq (seedling)
- AT2G30984, ncRNA: ChIP-seq (seedling)
- AT2G31610, Ribosomal protein S3 family protein: ChIP-seq (seedling)
- AT2G31710, Vacuolar ATPase assembly integral membrane protein VMA21-like domain-containing protein: ChIP-seq (seedling)
- AT2G32040, Major facilitator superfamily protein: ChIP-seq (seedling)
- HDG3 (AT2G32370), homeodomain GLABROUS 3: ChIP-seq (seedling)
- ARASP (AT2G32480), chloroplastic membrane metallo proteases: ChIP-seq (seedling)
- EMB2795 (AT2G32590), condensin complex subunit: ChIP-seq (seedling)
- AT2G32650, RmlC-like cupins superfamily protein: ChIP-seq (seedling)
- AT2G33006: ChIP-seq (seedling)
- scpl26 (AT2G35780), serine carboxypeptidase-like 26: ChIP-seq (seedling)
- AT2G36290, alpha/beta-Hydrolases superfamily protein: ChIP-seq (seedling)
- ZPR4 (AT2G36307), ncRNA: ChIP-seq (seedling)
- AT2G36350, Protein kinase superfamily protein: ChIP-seq (seedling)
- MAT3 (AT2G36880), methionine adenosyltransferase 3: ChIP-seq (seedling)
- MEMB11 (AT2G36900), membrin 11: ChIP-seq (seedling)
- AT2G36940: ChIP-seq (seedling)
- AT2G36950, Heavy metal transport/detoxification superfamily protein: ChIP-seq (seedling)
- MAKR3 (AT2G37380), membrane-associated kinase regulator: ChIP-seq (seedling)
- AT2G37670, Transducin/WD40 repeat-like superfamily protein: ChIP-seq (seedling)
- SOUL-1 (AT2G37970), SOUL heme-binding family protein: ChIP-seq (seedling)
- DREB19 (AT2G38340), Integrase-type DNA-binding superfamily protein: ChIP-seq (seedling)
- AT2G38800, Plant calmodulin-binding protein-like protein: ChIP-seq (seedling)
- AT2G38823, uncharacterized protein: ChIP-seq (seedling)
- AT2G39280, Ypt/Rab-GAP domain of gyp1p superfamily protein: ChIP-seq (seedling)
- PGP1 (AT2G39290), phosphatidylglycerolphosphate synthase 1: ChIP-seq (seedling)
- BPM3 (AT2G39760), BTB/POZ/MATH-domains containing protein: ChIP-seq (seedling)
- HOS1 (AT2G39810), ubiquitin-protein ligase: ChIP-seq (seedling)
- MYB25 (AT2G39880), myb domain protein 25: ChIP-seq (seedling)
- CLC2 (AT2G40060), Clathrin light chain protein: ChIP-seq (seedling)
- AT2G40070, flocculation FLO11-like protein: ChIP-seq (seedling)
- CZF1 (AT2G40140), zinc finger (CCCH-type) family protein: ChIP-seq (seedling)
- WRKY54 (AT2G40750), WRKY DNA-binding protein 54: ChIP-seq (seedling)
- ATG18C (AT2G40810), autophagy-like protein: ChIP-seq (seedling)
- AT2G40820, stomatal closure actin-binding-like protein: ChIP-seq (seedling)
- GK-1 (AT2G41880), guanylate kinase 1: ChIP-seq (seedling)
- AT2G42190, rho GTPase-activating gacO-like protein: ChIP-seq (seedling)
- AT2G42485, ncRNA: ChIP-seq (seedling)
- AT2G42560, late embryogenesis abundant domain-containing protein / LEA domain-containing protein: ChIP-seq (seedling)
- AT2G43260, F-box and associated interaction domains-containing protein: ChIP-seq (seedling)
- WRKY12 (AT2G44745), WRKY family transcription factor: ChIP-seq (seedling)
- FLA8 (AT2G45470), FASCICLIN-like arabinogalactan protein 8: ChIP-seq (seedling)
- SSE1 (AT2G45690), shrunken seed protein (SSE1): ChIP-seq (seedling)
- AT2G45695, Ubiquitin related modifier 1: ChIP-seq (seedling)
- PMM (AT2G45790), phosphomannomutase: ChIP-seq (seedling)
- AT2G46192, ncRNA: ChIP-seq (seedling)
- UPB1 (AT2G47270), transcription factor UPBEAT protein: ChIP-seq (seedling)
- AT2G47680, zinc finger (CCCH type) helicase family protein: ChIP-seq (seedling)
- PTB1 (AT3G01150), polypyrimidine tract-binding protein 1: ChIP-seq (seedling)
- AT3G01160, pre-rRNA-processing ESF1-like protein: ChIP-seq (seedling)
- AT3G01322, ECA1-like gametogenesis related family protein: ChIP-seq (seedling)
- AT3G01740, Mitochondrial ribosomal protein L37: ChIP-seq (seedling)
- BET10 (AT3G01770), bromodomain and extraterminal domain protein 10: ChIP-seq (seedling)
- AT3G02065, P-loop containing nucleoside triphosphate hydrolases superfamily protein: ChIP-seq (seedling)
- AT3G02510, Regulator of chromosome condensation (RCC1) family protein: ChIP-seq (seedling)
- GRF7 (AT3G02520), growth-regulating factor 7: ChIP-seq (seedling)
- AT3G02630, Plant stearoyl-acyl-carrier-protein desaturase family protein: ChIP-seq (seedling)
- AT3G02710, ARM repeat superfamily protein: ChIP-seq (seedling)
- RPA32B (AT3G02920), Replication protein A, subunit RPA32: ChIP-seq (seedling)
- AT3G03341, cold-regulated protein: ChIP-seq (seedling)
- DEG7 (AT3G03380), DegP protease 7: ChIP-seq (seedling)
- AT3G03420, Ku70-binding family protein: ChIP-seq (seedling)
- SIP1A (AT3G04090), small and basic intrinsic protein 1A: ChIP-seq (seedling)
- AT3G05180, GDSL-like Lipase/Acylhydrolase superfamily protein: ChIP-seq (seedling)
- MEF19 (AT3G05240), mitochondrial editing factor 19: ChIP-seq (seedling)
- RLP33 (AT3G05660), receptor like protein 33: ChIP-seq (seedling)
- AT3G05858, uncharacterized protein: ChIP-seq (seedling)
- AT3G05980, uncharacterized protein: ChIP-seq (seedling)
- NP3 (AT3G06030), NPK1-related protein kinase 3: ChIP-seq (seedling)
- AT3G06145, RING zinc finger protein: ChIP-seq (seedling)
- AT3G06280, F-box associated ubiquitination effector family protein: ChIP-seq (seedling)
- CHR11 (AT3G06400), chromatin-remodeling protein 11: ChIP-seq (seedling)
- AT3G07090, PPPDE putative thiol peptidase family protein: ChIP-seq (seedling)
- AT3G07170, Sterile alpha motif (SAM) domain-containing protein: ChIP-seq (seedling)
- AT3G07200, RING/U-box superfamily protein: ChIP-seq (seedling)
- AT3G07830, Pectin lyase-like superfamily protein: ChIP-seq (seedling)
- AT3G07900, O-fucosyltransferase family protein: ChIP-seq (seedling)
- AT3G07950, rhomboid protein-like protein: ChIP-seq (seedling)
- AT3G08520, Ribosomal protein L41 family: ChIP-seq (seedling)
- AT3G08530, Clathrin, heavy chain: ChIP-seq (seedling)
- AT3G08840, D-alanine-D-alanine ligase family: ChIP-seq (seedling)
- AT3G08930, LMBR1-like membrane protein: ChIP-seq (seedling)
- AT3G09000, proline-rich family protein: ChIP-seq (seedling)
- Fes1A (AT3G09350): ChIP-seq (seedling)
- APX2 (AT3G09640), ascorbate peroxidase 2: ChIP-seq (seedling)
- AT3G09800, SNARE-like superfamily protein: ChIP-seq (seedling)
- AT3G10090, Nucleic acid-binding, OB-fold-like protein: ChIP-seq (seedling)
- MEE67 (AT3G10110), Mitochondrial import inner membrane translocase subunit Tim17/Tim22/Tim23 family protein: ChIP-seq (seedling)
- AT3G10310, P-loop nucleoside triphosphate hydrolases superfamily protein with CH (Calponin Homology) domain-containing protein: ChIP-seq (seedling)
- SUN2 (AT3G10730), SAD1/UNC-84 domain protein 2: ChIP-seq (seedling)
- AT3G11385, Cysteine/Histidine-rich C1 domain family protein: ChIP-seq (seedling)
- AT3G11620, alpha/beta-Hydrolases superfamily protein: ChIP-seq (seedling)
- AT3G11640, uncharacterized protein: ChIP-seq (seedling)
- HST (AT3G11945), homogentisate prenyltransferase: ChIP-seq (seedling)
- TGA6 (AT3G12250), TGACG motif-binding factor 6: ChIP-seq (seedling)
- AT3G12410, Polynucleotidyl transferase, ribonuclease H-like superfamily protein: ChIP-seq (seedling)
- ALIS1 (AT3G12740), ALA-interacting subunit 1: ChIP-seq (seedling)
- AT3G12830, SAUR-like auxin-responsive protein family: ChIP-seq (seedling)
- HAC5 (AT3G12980), histone acetyltransferase of the CBP family 5: ChIP-seq (seedling)
- VCS (AT3G13300), Transducin/WD40 repeat-like superfamily protein: ChIP-seq (seedling)
- AT3G13940, DNA binding / DNA-directed RNA polymerase: ChIP-seq (seedling)
- CYP72A14 (AT3G14680), cytochrome P450, family 72, subfamily A, polypeptide 14: ChIP-seq (seedling)
- AT3G14750, structural maintenance of chromosomes domain protein: ChIP-seq (seedling)
- AT3G14860, NHL domain-containing protein: ChIP-seq (seedling)
- AT3G14910, Rab3 GTPase-activating protein non-catalytic subunit: ChIP-seq (seedling)
- ROS4 (AT3G14980), Acyl-CoA N-acyltransferase with RING/FYVE/PHD-type zinc finger protein: ChIP-seq (seedling)
- APG8H (AT3G15580), Ubiquitin-like superfamily protein: ChIP-seq (seedling)
- MBD11 (AT3G15790), methyl-CPG-binding domain 11: ChIP-seq (seedling)
- PIFI (AT3G15840), post-illumination chlorophyll fluorescence increase: ChIP-seq (seedling)
- FAD5 (AT3G15850), fatty acid desaturase 5: ChIP-seq (seedling)
- AT3G15940, UDP-Glycosyltransferase superfamily protein: ChIP-seq (seedling)
- AT3G16180, Major facilitator superfamily protein: ChIP-seq (seedling)
- PBP1 (AT3G16420), pinoid-binding protein 1: ChIP-seq (seedling)
- AT3G16565, threonyl and alanyl tRNA synthetase second additional domain-containing protein: ChIP-seq (seedling)
- TOC120 (AT3G16620), translocon outer complex protein 120: ChIP-seq (seedling)
- HEB2 (AT3G16730), condensin-2 complex subunit H2-like protein: ChIP-seq (seedling)
- AT3G16840, P-loop containing nucleoside triphosphate hydrolases superfamily protein: ChIP-seq (seedling)
- ECT6 (AT3G17330), evolutionarily conserved C-terminal region 6: ChIP-seq (seedling)
- AT3G17430, Nucleotide-sugar transporter family protein: ChIP-seq (seedling)
- AT3G17500, F-box family protein: ChIP-seq (seedling)
- AT3G17520, Late embryogenesis abundant protein (LEA) family protein: ChIP-seq (seedling)
- ENA (AT3G17668), DnaJ/Hsp40 cysteine-rich domain superfamily protein: ChIP-seq (seedling)
- GAD5 (AT3G17760), glutamate decarboxylase 5: ChIP-seq (seedling)
- EMB1270 (AT3G18110), Pentatricopeptide repeat (PPR) superfamily protein: ChIP-seq (seedling)
- ALMT9 (AT3G18440), aluminum-activated malate transporter 9: ChIP-seq (seedling)
- AT3G18620, DHHC-type zinc finger family protein: ChIP-seq (seedling)
- AT3G18640, Zinc finger C-x8-C-x5-C-x3-H type family protein: ChIP-seq (seedling)
- AT3G19240, Vacuolar import/degradation, Vid27-related protein: ChIP-seq (seedling)
- AT3G19400, Cysteine proteinases superfamily protein: ChIP-seq (seedling)
- bHLH121 (AT3G19860), basic helix-loop-helix (bHLH) DNA-binding superfamily protein: ChIP-seq (seedling)
- CYP705A19 (AT3G20100), cytochrome P450, family 705, subfamily A, polypeptide 19: ChIP-seq (seedling)
- CYP705A22 (AT3G20130), cytochrome P450, family 705, subfamily A, polypeptide 22: ChIP-seq (seedling)
- EHD1 (AT3G20290), EPS15 homology domain 1: ChIP-seq (seedling)
- AT3G20370, TRAF-like family protein: ChIP-seq (seedling)
- AT3G20650, mRNA capping enzyme family protein: ChIP-seq (seedling)
- MKK5 (AT3G21220), MAP kinase kinase 5: ChIP-seq (seedling)
- UBP7 (AT3G21280), ubiquitin carboxyl-terminal hydrolase: ChIP-seq (seedling)
- AT3G21600, Senescence/dehydration-associated protein-like protein: ChIP-seq (seedling)
- UGT71B8 (AT3G21800), UDP-glucosyl transferase 71B8: ChIP-seq (seedling)
- AT3G23170, uncharacterized protein: ChIP-seq (seedling)
- AT3G23180, HR-like lesion-inducing protein-like protein: ChIP-seq (seedling)
- bHLH34 (AT3G23210), basic helix-loop-helix (bHLH) DNA-binding superfamily protein: ChIP-seq (seedling)
- AT3G23300, S-adenosyl-L-methionine-dependent methyltransferases superfamily protein: ChIP-seq (seedling)
- AT3G23633, F-box associated ubiquitination effector family protein: ChIP-seq (seedling)
- GAE6 (AT3G23820), UDP-D-glucuronate 4-epimerase 6: ChIP-seq (seedling)
- GRP4 (AT3G23830), glycine-rich RNA-binding protein 4: ChIP-seq (seedling)
- MYB305 (AT3G24310), myb domain protein 305: ChIP-seq (seedling)
- CDC45 (AT3G25100), cell division cycle 45: ChIP-seq (seedling)
- AGC2-1 (AT3G25250), AGC (cAMP-dependent, cGMP-dependent and protein kinase C) kinase family protein: ChIP-seq (seedling)
- AT3G25510, disease resistance protein (TIR-NBS-LRR class) family protein: ChIP-seq (seedling)
- AT3G25600, Calcium-binding EF-hand family protein: ChIP-seq (seedling)
- MAP1B (AT3G25740), methionine aminopeptidase 1C: ChIP-seq (seedling)
- AT3G26000, Ribonuclease inhibitor: ChIP-seq (seedling)
- CYP71B4 (AT3G26280), cytochrome P450, family 71, subfamily B, polypeptide 4: ChIP-seq (seedling)
- AT3G26480, Transducin family protein / WD-40 repeat family protein: ChIP-seq (seedling)
- AT3G26630, Tetratricopeptide repeat (TPR)-like superfamily protein: ChIP-seq (seedling)
- LWD2 (AT3G26640), Transducin/WD40 repeat-like superfamily protein: ChIP-seq (seedling)
- CCL (AT3G26740), CCR-like protein: ChIP-seq (seedling)
- AT3G26890, meiosis chromosome segregation family protein: ChIP-seq (seedling)
- TSO2 (AT3G27060), Ferritin/ribonucleotide reductase-like family protein: ChIP-seq (seedling)
- GHS1 (AT3G27160), Ribosomal protein S21 family protein: ChIP-seq (seedling)
- AT3G27415, uncharacterized protein: ChIP-seq (seedling)
- UKL5 (AT3G27440), uridine kinase-like 5: ChIP-seq (seedling)
- GC6 (AT3G27530), golgin Putative 6: ChIP-seq (seedling)
- AT3G27540, beta-1,4-N-acetylglucosaminyltransferase family protein: ChIP-seq (seedling)
- MDAR4 (AT3G27820), monodehydroascorbate reductase 4: ChIP-seq (seedling)
- RPL12-C (AT3G27850), ribosomal protein L12-C: ChIP-seq (seedling)
- AT3G27865, ncRNA: ChIP-seq (seedling)
- TBL22 (AT3G28150), TRICHOME BIREFRINGENCE-LIKE 22: ChIP-seq (seedling)
- PMZ (AT3G28210), zinc finger (AN1-like) family protein: ChIP-seq (seedling)
- AT3G28570, P-loop containing nucleoside triphosphate hydrolases superfamily protein: ChIP-seq (seedling)
- AT3G28770, transmembrane protein, putative (DUF1216): ChIP-seq (seedling)
- AT3G29000, Calcium-binding EF-hand family protein: ChIP-seq (seedling)
- AT3G29375, XH domain-containing protein: ChIP-seq (seedling)
- AT3G42660, transducin family protein / WD-40 repeat family protein: ChIP-seq (seedling)
- AT3G43110, uncharacterized protein: ChIP-seq (seedling)
- AAO2 (AT3G43600), aldehyde oxidase 2: ChIP-seq (seedling)
- GSTU27 (AT3G43800), glutathione S-transferase tau 27: ChIP-seq (seedling)
- AT3G43850, uncharacterized protein: ChIP-seq (seedling)
- HDA9 (AT3G44680), histone deacetylase 9: ChIP-seq (seedling)
- AT3G45050, uncharacterized protein: ChIP-seq (seedling)
- AT3G45965, tRNA-Val: ChIP-seq (seedling)
- AT3G46490, 2-oxoglutarate (2OG) and Fe(II)-dependent oxygenase superfamily protein: ChIP-seq (seedling)
- AT3G46700, UDP-Glycosyltransferase superfamily protein: ChIP-seq (seedling)
- CRR2 (AT3G46790), Tetratricopeptide repeat (TPR)-like superfamily protein: ChIP-seq (seedling)
- AT3G47250, transmembrane protein, putative (DUF247): ChIP-seq (seedling)
- AT3G47540, Chitinase family protein: ChIP-seq (seedling)
- AT3G47670, Plant invertase/pectin methylesterase inhibitor superfamily protein: ChIP-seq (seedling)
- ABCA4 (AT3G47750), ATP binding cassette subfamily A4: ChIP-seq (seedling)
- AT3G48140, B12D protein: ChIP-seq (seedling)
- AT3G48660, transmembrane protein, putative (DUF 3339): ChIP-seq (seedling)
- AT3G49710, Pentatricopeptide repeat (PPR) superfamily protein: ChIP-seq (seedling)
- AT3G50190, transmembrane protein, putative (DUF247): ChIP-seq (seedling)
- AT3G50682: ChIP-seq (seedling)
- AT3G50940, P-loop containing nucleoside triphosphate hydrolases superfamily protein: ChIP-seq (seedling)
- AT3G51130, uncharacterized protein: ChIP-seq (seedling)
- AT3G51171, F-box and associated interaction domains-containing protein: ChIP-seq (seedling)
- PAD1 (AT3G51260), 20S proteasome alpha subunit PAD1: ChIP-seq (seedling)
- AT3G51510, uncharacterized protein: ChIP-seq (seedling)
- BZIP24 (AT3G51960), basic leucine zipper 24: ChIP-seq (seedling)
- AT3G52100, RING/FYVE/PHD-type zinc finger family protein: ChIP-seq (seedling)
- AT3G53010, carbohydrate esterase, putative (DUF303): ChIP-seq (seedling)
- STV1 (AT3G53020), Ribosomal protein L24e family protein: ChIP-seq (seedling)
- UGT73D1 (AT3G53150), UDP-glucosyl transferase 73D1: ChIP-seq (seedling)
- AT3G53390, Transducin/WD40 repeat-like superfamily protein: ChIP-seq (seedling)
- TRM19 (AT3G53540), afadin: ChIP-seq (seedling)
- FC1 (AT3G53570), ferrochelatase 1: ChIP-seq (seedling)
- AT3G53580, diaminopimelate epimerase family protein: ChIP-seq (seedling)
- PAS1 (AT3G54010), FKBP-type peptidyl-prolyl cis-trans isomerase family protein: ChIP-seq (seedling)
- PTR1 (AT3G54140), peptide transporter 1: ChIP-seq (seedling)
- RPB5E (AT3G54490), RNA polymerase II fifth largest subunit, E: ChIP-seq (seedling)
- AT3G54830, Transmembrane amino acid transporter family protein: ChIP-seq (seedling)
- AT3G55140, Pectin lyase-like superfamily protein: ChIP-seq (seedling)
- AT3G55310, NAD(P)-binding Rossmann-fold superfamily protein: ChIP-seq (seedling)
- AT3G55600, Membrane fusion protein Use1: ChIP-seq (seedling)
- AT3G55780, Glycosyl hydrolase superfamily protein: ChIP-seq (seedling)
- AT3G56120, S-adenosyl-L-methionine-dependent methyltransferases superfamily protein: ChIP-seq (seedling)
- AT3G56290, potassium transporter: ChIP-seq (seedling)
- WRKY70 (AT3G56400), WRKY DNA-binding protein 70: ChIP-seq (seedling)
- AT3G57420, transmembrane protein, putative (DUF288): ChIP-seq (seedling)
- AT3G57460, catalytic/ metal ion binding / metalloendopeptidase/ zinc ion binding protein: ChIP-seq (seedling)
- AT3G57470, Insulinase (Peptidase family M16) family protein: ChIP-seq (seedling)
- AT3G57680, Peptidase S41 family protein: ChIP-seq (seedling)
- SPL15 (AT3G57920), squamosa promoter binding protein-like 15: ChIP-seq (seedling)
- AT3G57950, cotton fiber protein: ChIP-seq (seedling)
- AT3G57980, DNA-binding bromodomain-containing protein: ChIP-seq (seedling)
- BZIP61 (AT3G58120), Basic-leucine zipper (bZIP) transcription factor family protein: ChIP-seq (seedling)
- AT3G58180, ARM repeat superfamily protein: ChIP-seq (seedling)
- AT3G58540, uncharacterized protein: ChIP-seq (seedling)
- AT3G58600, Adaptin ear-binding coat-associated protein 1 NECAP-1: ChIP-seq (seedling)
- AT3G58660, Ribosomal protein L1p/L10e family: ChIP-seq (seedling)
- AT3G59130, Cysteine/Histidine-rich C1 domain family protein: ChIP-seq (seedling)
- AT3G59210, F-box/RNI-like superfamily protein: ChIP-seq (seedling)
- LETM1 (AT3G59820), LETM1-like protein: ChIP-seq (seedling)
- BGLU27 (AT3G60120), beta glucosidase 27: ChIP-seq (seedling)
- AT3G61010, Ferritin/ribonucleotide reductase-like family protein: ChIP-seq (seedling)
- GAUT1 (AT3G61130), galacturonosyltransferase 1: ChIP-seq (seedling)
- AT3G61290, O-glucosyltransferase rumi-like protein (DUF821): ChIP-seq (seedling)
- RS31 (AT3G61860), RNA-binding (RRM/RBD/RNP motifs) family protein: ChIP-seq (seedling)
- UBQ5 (AT3G62250), ubiquitin 5: ChIP-seq (seedling)
- AT3G62360, Carbohydrate-binding-like fold: ChIP-seq (seedling)
- AT3G62380, F-box/associated interaction domain protein: ChIP-seq (seedling)
- AT3G62470, Pentatricopeptide repeat (PPR) superfamily protein: ChIP-seq (seedling)
- AT3G62630, stress response NST1-like protein (DUF1645): ChIP-seq (seedling)
- AT3G62870, Ribosomal protein L7Ae/L30e/S12e/Gadd45 family protein: ChIP-seq (seedling)
- OTP86 (AT3G63370), Tetratricopeptide repeat (TPR)-like superfamily protein: ChIP-seq (seedling)
- AT3G63510, FMN-linked oxidoreductases superfamily protein: ChIP-seq (seedling)
- GPAT8 (AT4G00400), glycerol-3-phosphate acyltransferase 8: ChIP-seq (seedling)
- LIF2 (AT4G00830), RNA-binding (RRM/RBD/RNP motifs) family protein: ChIP-seq (seedling)
- AT4G01455, pseudo: ChIP-seq (seedling)
- AT4G01590, DNA-directed RNA polymerase III subunit: ChIP-seq (seedling)
- PMS1 (AT4G02460), DNA mismatch repair protein: ChIP-seq (seedling)
